Arabidopsis thaliana: enzymatic reactions outside pathways, EC 1.2

Source: AraCyc

Reactions:
- NADP+ + coenzyme A + cinnamaldehyde <=> (E)-cinnamoyl-CoA + NADPH + H+ (EC 1.2.1.44; CINNAMOYL-COA-REDUCTASE-RXN)
   enzyme: cinnamoyl-CoA reductase, encoded by CCR1 (AT1G15950.1), AT5G58490.1, AT2G33600.1, AT1G76470.1, AT2G02400.1, AT5G14700.1; evidence: computational
   enzyme: cinnamoyl-CoA reductase, encoded by CCR2 (AT1G80820.1); evidence: computational, experimental, PMID 9107033, 11430991
- oxygen + H2O + an aldehyde => a carboxylate + hydrogen peroxide + H+ (EC 1.2.3.1; ALDEHYDE-OXIDASE-RXN)
   enzyme: aldehyde oxidase, encoded by AAO3 (AT2G27150.1); evidence: experimental, PMID 10972874
   enzyme: aldehyde oxidase, encoded by AAO4 (AT5G04580.1), AT1G04580.1, AT1G02590.1, AO1 (AT5G20960.1), AT1G50780.1; evidence: computational
   enzyme: aldehyde oxidase, encoded by AT3G43600.1; evidence: computational, experimental, PMID 9615466, 10739959
- 1-heptanal + oxygen + H2O => H+ + heptanoate + hydrogen peroxide (EC 1.2.3.1; RXN-8094)
   enzyme: heptaaldehyde oxidase, encoded by AO1 (AT5G20960.1); Km 1-heptanal 14 µM; evidence: experimental, PMID 10739959
   enzyme: heptaldehyde:oxygen oxidoreductase, encoded by AO1 (AT5G20960.1); Km 1-heptanal 14 µM; evidence: experimental, PMID 10739959
   enzyme: aldehyde oxidase, encoded by AT3G43600.1; Km 1-heptanal 57 µM; evidence: experimental, PMID 10739959
   enzyme: heptaldehyde:oxygen oxidoreductase, encoded by AT3G43600.1; Km 1-heptanal 57 µM; evidence: experimental, PMID 10739959
   enzyme: aldehyde oxidase, encoded by AT1G50780.1; evidence: computational
- palmitoyl-CoA + NADH + H+ => palmitaldehyde + coenzyme A + NAD+ (EC 1.2.1.42; 1.2.1.42-RXN)
   enzyme: oxidoreductase, acting on the CH-CH group of donors, encoded by AT5G22420.1
   enzyme: AT3G60060.1, encoded by AT3G60060.1
   enzyme: AT3G56700.1, encoded by AT3G56700.1; evidence: computational
   enzyme: AT3G56700.2, encoded by AT3G56700.2
   enzyme: hexadecanal dehydrogenase (acylating), encoded by AT3G11980.1, AT5G22500.1
- methylmalonate semialdehyde + coenzyme A + NAD+ + H2O <=> propanoyl-CoA + hydrogencarbonate + NADH + H+ (EC 1.2.1.27; 1.2.1.27-RXN)
   enzyme: methylmalonate-semialdehyde dehydrogenase (acylating), encoded by AT2G14170.1; located in mitochondrion; evidence: computational
- NAD+ + glutathione + formaldehyde <=> S-formylglutathione + NADH + H+ (EC 1.2.1.1; 1.2.1.1-RXN)
   enzyme: formaldehyde dehydrogenase (glutathione), encoded by AT5G43940.2; evidence: experimental, PMID 8944774, 9215914
- 1-naphthaldehyde + oxygen + H2O => H+ + 1-naphthoate + hydrogen peroxide (EC 1.2.3.9; RXN-8090)
   enzyme: aryl-aldehyde oxidase, encoded by AT1G50780.1, AO1 (AT5G20960.1); evidence: computational
   enzyme: aldehyde oxidase, encoded by AAO3 (AT2G27150.1); evidence: experimental, PMID 10972874
   enzyme: 1-naphthaldehyde:oxygen oxidoreductase, encoded by AT3G43600.1; Km 1-naphthaldehyde 0.33 µM; evidence: experimental, PMID 10739959
   enzyme: 1-naphthaldehyde:oxygen oxidoreductase, encoded by AAO3 (AT2G27150.1); Km 1-naphthaldehyde 1.8 µM; evidence: experimental, PMID 10972874
   enzyme: aldehyde oxidase, encoded by AT3G43600.1; evidence: experimental, PMID 10739959
- geranial + oxygen + H2O => H+ + geranate + hydrogen peroxide (EC 1.2.3.1; RXN-8093)
   enzyme: geranial:oxygen oxidoreductase, encoded by AO1 (AT5G20960.1); Km geranial 22 µM; evidence: experimental, PMID 10739959
   enzyme: aldehyde oxidase, encoded by AO1 (AT5G20960.1); evidence: computational
- succinyl-CoA + NADPH + H+ => succinate semialdehyde + NADP+ + coenzyme A (EC 1.2.1.76; RXN-8891)
   enzyme: succinate-semialdehyde dehydrogenase (acetylating), encoded by AT5G63620.1; evidence: computational
- cinnamaldehyde + oxygen + H2O => H+ + trans-cinnamate + hydrogen peroxide (EC 1.2.3.9; RXN-8089)
   enzyme: cinnamaldehyde:oxygen oxidoreductase, encoded by AO1 (AT5G20960.1); Km cinnamaldehyde 20 µM; evidence: experimental, PMID 10739959
   enzyme: cinnamaldehyde:oxygen oxidoreductase, encoded by AT1G04580.1; evidence: computational
   enzyme: aldehyde oxidase, encoded by AAO3 (AT2G27150.1); evidence: experimental, PMID 10972874
   enzyme: aryl-aldehyde oxidase, encoded by AO1 (AT5G20960.1), AT1G50780.1, AAO4 (AT5G04580.1); evidence: computational
   enzyme: cinnamaldehyde:oxygen oxidoreductase, encoded by AT3G43600.1; Km cinnamaldehyde 410 µM; evidence: experimental, PMID 10739959
   enzyme: aldehyde oxidase, encoded by AT3G43600.1; evidence: experimental, PMID 10739959
   enzyme: cinnamaldehyde:oxygen oxidoreductase, encoded by AAO3 (AT2G27150.1); Km cinnamaldehyde 700 µM; evidence: experimental, PMID 10972874
- an aldehyde + NAD+ + H2O => a carboxylate + NADH + 2 H+ (EC 1.2.1.3; ALDHDEHYDROG-RXN)
   enzyme: aldehyde dehydrogenase (NAD+), encoded by AT3G48000.1, AT1G23800.1, AT3G66658.2, AT4G34240.1, ALDH2C4 (AT3G24503.1), AT1G54100.1, AT4G36250.1; evidence: computational
   enzyme: aldehyde dehydrogenase (NAD+), encoded by AT1G44170.1; evidence: computational, experimental, PMID 21166653
- a long-chain aldehyde + coenzyme A + NADP+ <=> a long-chain acyl-CoA + NADPH + H+ (EC 1.2.1.50; LONG-CHAIN-FATTY-ACYL-COA-REDUCTASE-RXN)
   enzyme: AT3G56700.1, encoded by AT3G56700.1; evidence: computational
- benzaldehyde + oxygen + H2O => H+ + benzoate + hydrogen peroxide (EC 1.2.3.9; RXN-8088)
   enzyme: aldehyde oxidase, encoded by AT3G43600.1; evidence: experimental, PMID 10739959
   enzyme: aryl-aldehyde oxidase, encoded by AT1G50780.1, AT1G02590.1; evidence: computational
   enzyme: benzaldehyde oxidase, encoded by AAO4 (AT5G04580.1); evidence: experimental, PMID 19297586
   enzyme: benzaldehyde:oxygen oxidoreductase, encoded by AAO3 (AT2G27150.1); Km benzaldehyde 44 µM; evidence: experimental, PMID 10972874
   enzyme: aldehyde oxidase, encoded by AAO3 (AT2G27150.1); evidence: experimental, PMID 10972874
   enzyme: benzaldehyde:oxygen oxidoreductase, encoded by AT3G43600.1; Km benzaldehyde 7.7 µM; evidence: experimental, PMID 10739959
   enzyme: benzaldehyde oxidase, encoded by AT1G04580.1; evidence: computational
   enzyme: benzaldehyde:oxygen oxidoreductase, encoded by AO1 (AT5G20960.1); Km benzaldehyde 0.74 µM; evidence: experimental, PMID 10739959
- a long-chain acyl-CoA + NADPH + H+ <=> a primary alcohol + NADP+ + coenzyme A (EC 1.2.1; RXNQT-4365)
   enzyme: fatty acyl-CoA reductase (alcohol-forming), encoded by AT5G22500.1; evidence: experimental, PMID 19062129. Note: Shares sequence homology to the Arabidopsis CER4 and the jojoba FAR genes which are known involved in wax biosynthesis. Expression of the gene in E.coli transformed the E. coli endogenous fatty acids, C14:0, C16:0, C18:0 and C18:1, to alcohols.
   enzyme: AT3G60060.1, encoded by AT3G60060.1
   enzyme: AT3G56700.2, encoded by AT3G56700.2
   enzyme: fatty acyl-CoA reductase (alcohol-forming), encoded by AT3G56700.1; evidence: experimental, PMID 19062129. Note: Shares sequence homology to the Arabidopsis CER4 and the jojoba FAR genes which are known involved in wax biosynthesis. Expression of the gene in E.coli transformed the E. coli endogenous fatty acids, C12:0, C14:0, C16:0 and C18:1, to alcohols.
   enzyme: oxidoreductase, acting on the CH-CH group of donors, encoded by AT5G22420.1
   enzyme: fatty acyl-CoA reductase (alcohol-forming), encoded by AT3G44560.1, AT3G11980.1; evidence: experimental, PMID 19062129. Note: Shares sequence homology to the Arabidopsis CER4 and the jojoba FAR genes which are known involved in wax biosynthesis. Expression of the gene in E.coli transformed the E. coli endogenous fatty acids, C14:0, C16:0 and C18:1, to alcohols.
- a [LuxE]-S-(long-chain fatty acyl)-L-cysteine + NADPH + H+ => a long-chain aldehyde + a [LuxE]-L-cysteine + NADP+ (EC 1.2.1.50; RXN-17107)
   enzyme: long-chain acyl-protein thioester reductase, encoded by AT5G22500.1, AT3G44560.1, AT3G11980.1
   enzyme: alcohol-forming fatty acyl-CoA reductase, encoded by CER4 (AT4G33790.1); located in endoplasmic reticulum membrane
   enzyme: AT3G60060.1, encoded by AT3G60060.1
   enzyme: AT3G56700.2, encoded by AT3G56700.2
   enzyme: oxidoreductase, acting on the CH-CH group of donors, encoded by AT5G22420.1
- 3,4-dihydroxybenzaldehyde + oxygen + H2O => H+ + protocatechuate + hydrogen peroxide (EC 1.2.3.9; RXN-8091)
   enzyme: protocatechualdehyde:oxygen oxidoreductase, encoded by AO1 (AT5G20960.1); Km 3,4-dihydroxybenzaldehyde 19 µM; evidence: experimental, PMID 10739959
   enzyme: aryl-aldehyde oxidase, encoded by AO1 (AT5G20960.1); evidence: computational
- (S)-3-methyl-2-oxopentanoate + an [apo BCAA dehydrogenase E2 protein] N6-lipoyl-L-lysine + H+ <=> an [apo BCAA dehydrogenase E2 protein] N6-S-[2-methylbutanoyl]dihydrolipoyl-L-lysine + CO2 (EC 1.2.4.4; METHYLVALERATE-RXN)
   enzyme: 3-methyl-2-oxobutanoate dehydrogenase (2-methylpropanoyl-transferring)<p, encoded by AT5G09300.1, AT1G48030.1; evidence: computational
- an aldehyde + NAD(P)+ + H2O <=> a carboxylate + NAD(P)H + 2 H+ (EC 1.2.1.5; ALDEHYDE-DEHYDROGENASE-NADORNOP+-RXN)
   enzyme: aldehyde dehydrogenase [NAD(P)+], encoded by AT1G23800.1; evidence: computational
- 3-aminopropanal + NAD+ + H2O <=> 2 H+ + β-alanine + NADH (EC 1.2.1; RXN-12332)
   enzyme: 3-chloroallyl aldehyde dehydrogenase, encoded by AT1G74920.1; evidence: computational
   enzyme: 3-aminopropanal dehydrogenase, encoded by ALDH10A9 (AT3G48170.1); Km 3-aminopropanal 3700 µM; located in peroxisome; evidence: experimental, PMID 21053011. Note: The Vmax achieved with this substrate is 1.0 x 10^-3 mM min^-1, and the Vmax / Km is 2.8 x 10^-4 min^-1 [PMID 21053011].
- 4-methyl-2-oxopentanoate + an [apo BCAA dehydrogenase E2 protein] N6-lipoyl-L-lysine + H+ => a [apo BCAA dehydrogenase E2 protein] N6-S-[3-methylbutanoyl]dihydrolipoyl-L-lysine + CO2 (EC 1.2.4.4; KETOISOCAPROATE-RXN)
   enzyme: 3-methyl-2-oxobutanoate dehydrogenase (2-methylpropanoyl-transferring)<p, encoded by AT5G09300.1, AT1G48030.1; evidence: computational
